Kinetic measurements of one enzymatic reaction
Rhodococcus erythropolis: NDMA-dependent alcohol dehydrogenase (EC 1.1.99.36), P81747. Source: Nicotinoprotein (NADH-containing) alcohol dehydrogenase from Rhodococcus erythropolis DSM 1069: an efficient catalyst for coenzyme-independent oxidation of a broad spectrum of alcohols and the interconversion of alcohols and aldehydes (PMID 10784035).
  forward direction; rate law Allosteric feedback inhibition; pH 7, 20 °C; concentration(Cyclohexanol) 1e-06 to 0.2 M, Vmax 3.167e-05 mol s^-1 g^-1, Km(Cyclohexanol) 0.00019 M, Ki(Cyclohexanol) 0.0016 M, concentration(N,N-Dimethyl-4-nitrosoaniline) 2.8e-05 M, Vmax/Km(Cyclohexanol) 165 s^-1 g^-1

Reaction: Cyclohexanol + N,N-Dimethyl-4-nitrosoaniline <-> Cyclohexanone + 4-(Hydroxylamino)-N,N-dimethylaniline (SABIO-RK)